methanogenesis from glycine betaine (MetaCyc pathway; reactions matched in BKMS-react)

1. glycine betaine + a [Co(I) glycine betaine-specific corrinoid protein] = N,N-dimethylglycine + a [methyl-Co(III) glycine betaine-specific corrinoid protein]
   enzyme: glycine betaine-corrinoid protein Co-methyltransferase (EC 2.1.1.376)
   note: natural substrates, protein
   ids: MetaCyc RXN-21056; BRENDA BR53279
2. a [methyl-Co(III) glycine betaine-specific corrinoid protein] + CoM = methyl-CoM + a [Co(I) glycine betaine-specific corrinoid protein]
   enzyme: [methyl-Co(III) glycine betaine-specific corrinoid protein]-coenzyme M methyltransferase (EC 2.1.1.377)
   note: natural substrates, protein
   ids: MetaCyc RXN-21057; BRENDA BR53280
Gene names in square brackets are Swiss-Prot proteins with that EC number.